Reaction: Prostaglandin PGE2 glyceryl ester = Prostaglandin PGB2 glyceryl ester + H2O
Mass and charge balanced.
Compounds:
- Prostaglandin PGE2 glyceryl ester (MNXM1364022; biggM:CE4980), C23H38O7, charge 0, SMILES CCCCC[C@H](O)/C=C\[C@H]1[C@H](C/C=C\CCCC(=O)OC(CO)CO)C(=O)C[C@@H]1O
- Prostaglandin PGB2 glyceryl ester (MNXM168923; biggM:CE5730), C23H36O6, charge 0, SMILES CCCCC[C@H](O)C=CC1=C(CC=CCCCC(=O)OC(CO)CO)C(=O)CC1
- H2O (WATER; mnx:WATER), H2O, charge 0, SMILES [H]O[H]

The same reaction in each source database:
- BiGG: H2O H2O + Prostaglandin PGB2 glyceryl ester = Prostaglandin PGE2 glyceryl ester

Names: RE2070

Source identifiers: BiGG RE2070C
MetaNetX MNXR103604
